MNXR160833: Phosphoketolase (xylulose-5-phosphate utilizing)

Reaction: glyceraldehyde 3-phosphate (MNXM1372044) + acetyl phosphate (MNXM280) + H2O (WATER) = D-xylulose 5-phosphate (MNXM186) + 2 H(+) (MNXM1) + phosphate (MNXM9)
Mass and charge balanced.
Compounds:
- glyceraldehyde 3-phosphate (MNXM1372044; chebi:17138), C3H7O6P, charge 0, SMILES O=CC(O)COP(=O)(O)O
- acetyl phosphate (MNXM280; chebi:22191), C2H3O5P, charge -2, SMILES CC(=O)OP(=O)([O-])[O-]
- H2O (WATER; mnx:WATER), H2O, charge 0, SMILES [H]O[H]
- D-xylulose 5-phosphate (MNXM186; chebi:57737), C5H9O8P, charge -2, SMILES O=C(CO)[C@@H](O)[C@H](O)COP(=O)([O-])[O-]
- H(+) (MNXM1; mnx:PROTON), H, charge 1, SMILES [H+]
- phosphate (MNXM9; chebi:43474), HO4P, charge -2, SMILES [H]OP(=O)([O-])[O-]

The same reaction in each source database:
- BiGG PKETX (Phosphoketolase (xylulose-5-phosphate utilizing)): Acetyl phosphate + Glyceraldehyde 3-phosphate + H2O H2O = Phosphate + D-Xylulose 5-phosphate
